EC 2.7.7.72: CCA tRNA nucleotidyltransferase (BRENDA) (part 1 of 4)

Protein in Saccharolobus shibatae: studied in [Shi 1998, Mörl 2010]; cca (P77978) [Cho 2005, Li 2000, Yue 1996, Seth 2002, Yue 1998]
Reaction and mechanism in Saccharolobus shibatae: a tRNA precursor + 2 CTP + ATP = a tRNA with a 3' CCA end + 3 diphosphate (catalytic core and reaction mechanism of class I CCA-adding enzymes, overview) [Mörl 2010]
Natural substrates and products in Saccharolobus shibatae: the CCA-adding enzymes can use three different substrates: tRNAs lacking one, i.e. tRNA-CC, two, i.e. tRNA-C, or all three 3'-terminal nucleotides, tRNA. The Sulfolobus shibatae CCA-adding enzyme forms a stable complex with tRNA. The CCA-adding enzyme recognizes primarily the top half tRNA minihelix [Shi 1998]; CCA-adding enzymes recognize tRNA and tRNA-like structures as substrates, select and discriminate the correct nucleotides CTP and ATP against UTP and GTP, and, after incorporation of two C residues, the nucleotide specificity has to switch towards ATP without the help of a nucleic acid template. The enzymes have to stop polymerization exactly after three positions and recognize partial CCA-ends and add only the missing residues for completion, instead of stubbornly adding CCA-ends to their substrates, overview [Mörl 2010]
Substrates and products in Saccharolobus shibatae: the tRNA substrate must remain fixed on the enzyme surface during CA addition, tRNA-C cross-linked to the enzyme remains fully active for addition of CTP and ATP. The growing 3'-terminus of the tRNA progressively refolds to allow the solitary active site to reuse a single CTP binding site. The ATP binding site is then created collaboratively by the refolded CCterminus and the enzyme, and nucleotide addition ceases when the nucleotide binding pocket is full. The template for CCA addition is a dynamic ribonucleoprotein structure. Both CTP addition to tRNA-C and ATP addition to tRNA-CC are dramatically inhibited by alkylation of the same tRNA phosphates in the acceptor stem and TPsiC stem-loop [Shi 1998]; tRNAAsp with a 3' CC end + ATP -> tRNAAsp with a 3' CCA end + diphosphate (usage of tRNAAsp of Bacillus subtilis as substrate, and 5'-labeled tRNA-C and 3'-labeled tRNA-CC alkylated by ethylnitrosourea) [Shi 1998]; tRNAAsp with a 3' cytidine + CTP -> tRNAAsp with a 3' CC end + diphosphate (usage of tRNAAsp of Bacillus subtilis as substrate, and 5'-labeled tRNA-C and 3'-labeled tRNA-CC alkylated by ethylnitrosourea) [Shi 1998]; a tRNA precursor + 2 CTP + ATP -> a tRNA with a 3' CCA end + 3 diphosphate (overall reaction) [Cho 2005]; a tRNA precursor + CTP -> a tRNA with a 3' cytidine end + diphosphate [Cho 2005]; a tRNA with a 3' CC end + ATP -> a tRNA with a 3' CCA end + diphosphate [Cho 2005]; a tRNA with a 3' cytidine + CTP -> a tRNA with a 3' CC end + diphosphate [Cho 2005]; tRNA(Phe) precursor + 2 CTP + ATP -> tRNA(Phe) with a 3' CCA end + 3 diphosphate (the 48 kDa monomer forms a stable salt-resistant dimer in solution. Further dimerization of the dimeric enzyme to form a tetramer is induced by the binding of two tRNA molecules. The formation of a tetramer with only two bound tRNA molecules leads to the suggestion that one pair of active sites may be specific for adding two C bases, which results in scrunching of the primer strand. An adjacent second pair of active sites may be specific for adding A after addition of two C bases which makes the 30 terminus long enough to reach the second pair of active sites) [Li 2000]; a tRNA precursor + 2 CTP + ATP -> a tRNA with a 3'CCA end + 3 diphosphate [Yue 1996]; a tRNA(Ala) precursor + 2 CTP + ATP -> a tRNA(Ala) with a 3' CCA end + 3 diphosphate (synthesizes poly(C) when incubated with CTP alone, but switches to synthesize CCA when incubated with both CTP and ATP. The enzyme also exhibits a processing activity that removes nucleotides in the 3' to 5' direction to as far as position 74) [Seth 2002]
Substrates and products in Saccharolobus shibatae: a tRNA precursor + 2 CTP + ATP -> a tRNA with a 3' CCA end + 3 diphosphate (one catalytic center is responsible for addition of both CTP and ATP. As the single active site catalyzes addition of each nucleotide, the growing 3'-end of the tRNA would progressively refold to create a binding pocket for addition of the next nucleotide) [Yue 1998]; a tRNA precursor + CTP -> a tRNA with a 3' cytidine end + diphosphate (one catalytic center is responsible for addition of both CTP and ATP. As the single active site catalyzes addition of each nucleotide, the growing 3'-end of the tRNA would progressively refold to create a binding pocket for addition of the next nucleotide) [Yue 1998]; a tRNA with a 3' CC end + ATP -> a tRNA with a 3' CCA end + diphosphate (one catalytic center is responsible for addition of both CTP and ATP. As the single active site catalyzes addition of each nucleotide, the growing 3'-end of the tRNA would progressively refold to create a binding pocket for addition of the next nucleotide) [Yue 1998]; a tRNA with a 3' cytidine + CTP -> a tRNA with a 3' CC end + diphosphate (one catalytic center is responsible for addition of both CTP and ATP. As the single active site catalyzes addition of each nucleotide, the growing 3'-end of the tRNA would progressively refold to create a binding pocket for addition of the next nucleotide) [Yue 1998]
Inhibitors (-) in Saccharolobus shibatae: ethylnitrosourea (both CTP addition to tRNA-C and ATP addition to tRNA-CC are dramatically inhibited by alkylation of the same tRNA phosphates in the acceptor stem and TPsiC stem-loop) [Shi 1998]
KM in Saccharolobus shibatae: 0.015 mM for CTP (pH 9.0, 70°C, wild-type enzyme) [Cho 2005]; 0.02 mM for CTP (pH 9.0, 70°C, mutant enzyme R125A) [Cho 2005]; 0.03 mM for CTP (pH 9.0, 70°C, mutant enzyme E92F) [Cho 2005]; 0.033 mM for CTP (pH 9.0, 70°C, mutant enzyme Y158A) [Cho 2005]; 0.04 mM for CTP (pH 9.0, 70°C, mutant enzyme H129A) [Cho 2005]; 0.057 mM for CTP (pH 9.0, 70°C, mutant enzyme K153A) [Cho 2005]; 0.062 mM for CTP (pH 9.0, 70°C, mutant enzyme Y90E/E92F) [Cho 2005]; 0.067 mM for CTP (pH 9.0, 70°C, mutant enzyme H93V/Y95V) [Cho 2005]; 0.1 mM for CTP (pH 9.0, 70°C, mutant enzyme G166R) [Cho 2005]; 0.142 mM for CTP (pH 9.0, 70°C, mutant enzyme G169R) [Cho 2005]; 0.167 mM for CTP (pH 9.0, 70°C, mutant enzyme K149A) [Cho 2005]; for ATP (pH 9.0, 70°C, the initial velocity is a linear function of ATP from 0.015 to 0.2 mM, suugesting that the Km for ATP in presence of each UTP, GTP and CTP is much higher than 0.03 mM) [Yue 1996]; 0.03 mM for CTP (pH 9.0, 70°C, in presence of 0.1 mM each of UTP, ATP and GTP) [Yue 1996]; 0.054 mM for ATP (pH 8.1, 70°C, mutant enzyme A75C) [Seth 2002]; 0.145 mM for CTP (pH 8.1, 70°C, mutant enzyme A75C) [Seth 2002]; 0.263 mM for ATP (pH 8.1, 70°C, mutant enzyme V34C) [Seth 2002]; 0.366 mM for CTP (pH 8.1, 70°C, mutant enzyme V34C) [Seth 2002]; 0.5 mM for ATP (pH 8.1, 70°C, wild-type enzyme) [Seth 2002]; 0.515 mM for CTP (pH 8.1, 70°C, wild-type enzyme) [Seth 2002]
kcat in Saccharolobus shibatae: 0.0012 s-1 for CTP (pH 8.1, 70°C, mutant enzyme V34C) [Seth 2002]; 0.0013 s-1 for CTP (pH 8.1, 70°C, mutant enzyme A75C) [Seth 2002]; 0.0013 s-1 for ATP (pH 8.1, 70°C, mutant enzyme V34C) [Seth 2002]; 0.0027 s-1 for CTP (pH 8.1, 70°C, wild-type enzyme) [Seth 2002]; 0.0183 s-1 for ATP (pH 8.1, 70°C, mutant enzyme A75C) [Seth 2002]; 0.035 s-1 for ATP (pH 8.1, 70°C, wild-type enzyme) [Seth 2002]
kcat/KM in Saccharolobus shibatae: 0.0033 mM-1 s-1 for CTP (pH 8.1, 70°C, mutant enzyme V34C) [Seth 2002]; 0.005 mM-1 s-1 for ATP (pH 8.1, 70°C, mutant enzyme V34C) [Seth 2002]; 0.005 mM-1 s-1 for CTP (pH 8.1, 70°C, wild-type enzyme) [Seth 2002]; 0.09 mM-1 s-1 for CTP (pH 8.1, 70°C, mutant enzyme A75C) [Seth 2002]; 0.34 mM-1 s-1 for ATP (pH 8.1, 70°C, mutant enzyme A75C) [Seth 2002]; 0.7 mM-1 s-1 for ATP (pH 8.1, 70°C, wild-type enzyme) [Seth 2002]
Function in Saccharolobus shibatae: evolution (a class I CCA-adding enzyme. CCA-adding enzymes are essential RNA polymerases that emerged twice in evolution leading to different structural characteristics and unusual mechanistic solutions for an error-free and sequence-specific CCA polymerization reaction. The catalytic cleft is formed by the head, neck, and body domains. Evolution of class I and class II CCA-adding enzymes as well as poly(A) polymerases, overview) [Mörl 2010]; malfunction (mutations around the active site of the Sulfolobus shibatae enzyme interfere with CCA-addition, but have only a minor affect on tRNA binding) [Mörl 2010]; structure-function relationship, overview [Mörl 2010]; physiological function (CCA-adding enzymes represent vital components of the cell's tRNA maturation and maintenance system. The CCA end, added to the tRNA by the CCA tRNA nucleotidyltransferase, is the site of aminoacylation, and aminoacyl tRNA synthetases fuse the individual amino acids to the ribose moiety of the terminal A residue. Secondly, the CCA terminus is required for the correct positioning of the aminoacyl-tRNA in the ribosome's A- and P-site in order to guarantee an efficient peptidyl transfer reaction. The CCA-adding enzyme represents an essential activity in the majority of organisms) [Mörl 2010]; physiological function (the enzyme synthesizes and repairs the 3'-terminal CCA sequence of tRNA) [Yue 1998]
Variants in Saccharolobus shibatae: E92F (the mutant is nearly inactive for CCA addition, although tRNA binding is apparently normal) [Cho 2005]; G166R (C74-adding is 7% of wild-type activity, C75-adding is 8% of wild-type activity, A76-adding is 21% of wild-type activity) [Cho 2005]; G169R (C74-adding is 5% of wild-type activity, C75-adding is 2% of wild-type activity, A76-adding is 22% of wild-type activity) [Cho 2005]; H129A (C74-adding is 22% of wild-type activity, C75-adding is 28% of wild-type activity, A76-adding is 87% of wild-type activity) [Cho 2005]; H93V (the mutant adds C74 and C75 but fails to add A76) [Cho 2005]; H93V/Y95V (the mutant enzyme is completely inactive for CCA addition) [Cho 2005]; K149A (no C74-adding activity, C75-adding is 1% of wild-type activity, A76-adding is 1% of wild-type activity) [Cho 2005]; K153A (C74-adding is 14% of wild-type activity, C75-adding is 4% of wild-type activity, A76-adding is 3% of wild-type activity) [Cho 2005]; mutations near the active site can differentially affect addition of C74, C75, or A76 [Cho 2005]; R125A (C74-adding is 30% of wild-type activity, C75-adding is 10% of wild-type activity, A76-adding is 5% of wild-type activity) [Cho 2005]; Y158A (C74-adding is 9% of wild-type activity, C75-adding is 15% of wild-type activity, A76-adding is 7% of wild-type activity) [Cho 2005]; Y90E (the mutant is nearly wild type for CCA addition despite replacement of a conserved bulky hydrophobic residue by a carboxylate) [Cho 2005]; Y90E/E92F (the mutant enzyme is completely inactive for CCA addition) [Cho 2005]; A75C (as compared to wild-type enzyme the Km increases 2.7-fold from A addition to C addition, while the kcat decreased 14fold. The overall kcat/Km ratio of C addition to A addition is 0.03) [Seth 2002]; V34C (as compared to wild-type enzyme the Km increases 1.4fold from A addition to C addition, while the kcat decreases 18fold. The overall kcat/Km ratio of C addition to A addition is 0.04) [Seth 2002]; D106A (CTP-adding activity is 90% of wild-type level, ATP-adding activities is 14% of wild-type level) [Yue 1998]; D106A (mutation has no effect on CCA-adding activity) [Yue 1998]; D124A (mutation has no effect on CCA-adding activity) [Yue 1998]; D143A (mutation has no effect on CCA-adding activity) [Yue 1998]; D215A (CTP-adding activity is 16% of wild-type level, ATP-adding activities is 13% of wild-type level) [Yue 1998]; D215A (mutation has no effect on CCA-adding activity) [Yue 1998]; D218A (mutation has no effect on CCA-adding activity) [Yue 1998]
Variants in Saccharolobus shibatae: D53A (no activity) [Yue 1998]; D53A/D55A (no activity) [Yue 1998]; D55A (no activity) [Yue 1998]; D55E (no activity) [Yue 1998]; delC135 (no activity) [Yue 1998]; delC30 (no activity) [Yue 1998]; E104A (mutation has no effect on CCA-adding activity) [Yue 1998]; E114A (mutation has no effect on CCA-adding activity) [Yue 1998]; E139A (mutation has no effect on CCA-adding activity) [Yue 1998]; E144A (mutation has no effect on CCA-adding activity) [Yue 1998]; E161A (mutation has no effect on CCA-adding activity) [Yue 1998]; E173A (CTP-adding activity is 19% of wild-type level, ATP-adding activities is 7% of wild-type level) [Yue 1998]; E173A (mutation has no effect on CCA-adding activity) [Yue 1998]; E209A (mutation has no effect on CCA-adding activity) [Yue 1998]; G156D (neither CTP- nor ATP-adding activity is significantly affected) [Yue 1998]
Subunits in Saccharolobus shibatae: dimer (2 * 48000, the 48 kDa monomer forms a stable salt-resistant dimer in solution. Further dimerization of the dimeric enzyme to form a tetramer is induced by the binding of two tRNA molecules) [Li 2000]; tetramer (2 * 48000, the 48 kDa monomer forms a stable salt-resistant dimer in solution. Further dimerization of the dimeric enzyme to form a tetramer is induced by the binding of two tRNA molecules) [Li 2000]; x * 48000, SDS-PAGE [Yue 1996]
Molecular weight in Saccharolobus shibatae: 48000 Da (2 * 48000, the 48 kDa monomer forms a stable salt-resistant dimer in solution. Further dimerization of the dimeric enzyme to form a tetramer is induced by the binding of two tRNA molecules) [Li 2000]; 98000 Da (dimer, gel filtration) [Li 2000]; 242000 Da (tetrameric enzyme with two bound tRNA(Phe)s, gel filtration) [Li 2000]; 48000 Da (x * 48000, SDS-PAGE) [Yue 1996]
pH optimum in Saccharolobus shibatae: 9 (assay at) [Cho 2005]; 9 [Yue 1996]
pH range in Saccharolobus shibatae: 7-10 (the enzyme exhibits substantial activity over a broad range from pH 7 to 10) [Yue 1996]
Temperature optimum in Saccharolobus shibatae: 25 °C (assay at) [Shi 1998]; 70 °C (assay at) [Cho 2005, Seth 2002]; 70 °C [Yue 1996]
Temperature range in Saccharolobus shibatae: 50 °C (weak activity at 50°C, no activity at 37°C) [Yue 1996]
Names used in Saccharolobus shibatae: ATP(CTP):tRNA nucleotidyltransferase [Shi 1998]; class I CCA adding enzyme [Shi 1998]; the CCA-adding enzymes belong to the nucleotidyltransferase superfamily [Shi 1998]; tRNA nucleotidyltransferase [Shi 1998]; CCA-adding enzyme [Cho 2005, Li 2000, Yue 1996, Mörl 2010, Seth 2002, Yue 1998]; ATP(CTP):tRNA nucleotidyl transferase [Yue 1996, Seth 2002]; class I CCA-adding enzyme [Mörl 2010]

Protein in Escherichia coli: studied in [Schofield 1977, Shi 1998, Hoffmeier 2010, Mörl 2010, Vörtler 2010, Igarashi 2011, Czech 2020]; cca (P06961) [Yakunin 2004]
Natural substrates and products in Escherichia coli: the CCA-adding enzymes can use three different substrates: tRNAs lacking one, i.e. tRNA-CC, two, i.e. tRNA-C, or all three 3'-terminal nucleotides, tRNA. The CCA-adding enzyme recognizes primarily the top half tRNA minihelix [Shi 1998]; the HD domain of the enzyme also exhibits 2',3'-cyclic phosphodiesterase, 2'-nucleotidase, and Ni2+-dependent phosphatase activities, overview [Yakunin 2004]; CCA-adding enzymes recognize tRNA and tRNA-like structures as substrates, select and discriminate the correct nucleotides CTP and ATP against UTP and GTP, and, after incorporation of two C residues, the nucleotide specificity has to switch towards ATP without the help of a nucleic acid template. The enzymes have to stop polymerization exactly after three positions and recognize partial CCA-ends and add only the missing residues for completion, instead of stubbornly adding CCA-ends to their substrates, overview [Mörl 2010]; the specific enzyme incorporates only a highly restricted number of nucleotides in a tRNA primer and then stops polymerization at a high efficiency and accuracy. It selects exclusively CTP and ATP for incorporation and discriminates strongly against the other two nucleotide triphosphates. It does not require a nucleic acid template for directing order and nature of nucleotides to be inserted and is highly selective for tRNA-like structures as a polymerization substrate. The enzyme fulfills both functions in maintenance/repair as well as de novo polymerization [Vörtler 2010]; a tRNA precursor + 2 CTP + ATP <=> a tRNA with a 3' CCA end + 3 diphosphate [Igarashi 2011]; a tRNA with a 3' CCA end + 3 diphosphate <=> a tRNA precursor + 2 CTP + ATP [Igarashi 2011]
Substrates and products in Escherichia coli: tRNAX1 + ATP + 2 CTP <=> tRNAXCCA + 3 diphosphate (only one protein is responsible for both AMP and CMP incorporation) [Schofield 1977]; the tRNA substrate must remain fixed on the enzyme surface during CA addition. Both CTP addition to tRNA-C and ATP addition to tRNA-CC are dramatically inhibited by alkylation of the same tRNA phosphates in the acceptor stem and TPsiC stem-loop [Shi 1998]; tRNAAsp with a 3' CC end + ATP -> tRNAAsp with a 3' CCA end + diphosphate (usage of tRNAAsp of Bacillus subtilis as substrate, and 5'-labeled tRNA-C and 3'-labeled tRNA-CC alkylated by ethylnitrosourea) [Shi 1998]; tRNAAsp with a 3' cytidine + CTP -> tRNAAsp with a 3' CC end + diphosphate (usage of tRNAAsp of Bacillus subtilis as substrate, and 5'-labeled tRNA-C and 3'-labeled tRNA-CC alkylated by ethylnitrosourea) [Shi 1998]; yeast tRNAPhe + 2 CTP + ATP -> yeast tRNAPhe with 3'-CCA end + 3 diphosphate (preparation of substrate lacking the CCA-terminus or ending with a partial CCA-end) [Hoffmeier 2010]; class 2 enzymes select the nucleotides to be incorporated by a true amino acid template that consists of the three highly conserved residues glutamic acid, aspartic acid and arginine (EDxxR). The arginine residue forms hydrogen bonds with ATP (1 bond) and CTP (2 bonds), assisted by aspartate that contributes one hydrogen bond [Vörtler 2010]; a tRNA precursor + 2 CTP + ATP <=> a tRNA with a 3' CCA end + 3 diphosphate (substrate is synthetic DNA templates based on the sequence of Escherichia coli tRNAVal. Overall reaction, class II CCA-adding enzymes also perform the reverse reaction, mechanism, overview. The enzyme catalyzes diphosphorolysis slowly relative to the forward nucleotide addition and that it exhibits weak binding affinity to diphosphate relative to NTP) [Igarashi 2011]; a tRNA with a 3' CCA end + 3 diphosphate <=> a tRNA precursor + 2 CTP + ATP (substrate is synthetic DNA templates based on the sequence of Escherichia coli tRNAVal. Overall reaction, class II CCA-adding enzymes also perform the reverse reaction, mechanism, overview. The enzyme catalyzes diphosphorolysis slowly relative to the forward nucleotide addition and that it exhibits weak binding affinity to diphosphate relative to NTP) [Igarashi 2011]; only class II CCA enzymes catalyze diphosphorolysis, the reaction can initiate from all three CCA positions and proceed processively until the removal of nucleotide C74. Diphosphorolysis enables class II enzymes to efficiently remove an incorrect A75 nucleotide from the 3' end, at a rate much faster than the rate of A75 incorporation, suggesting the ability to perform a previously unexpected quality control mechanism for CCA synthesis. No activity with non-tRNA substrate U2 snRNA, but EcCCA is active with non-tRNA substrate BMV TLSTyr and removes the terminalA nucleotide without proceeding further. The enzyme shows a robust activity with tRNA-A75, degrading it down to tRNA-A73 (by 50%) while showing a minor activity with tRNA-C76 (less than 5% substrate conversion) and no activity with tRNA-A74. The incorrect A75 is more readily removed than it is synthesized, suggesting a quality control mechanism that can improve the overall accuracy of CCA synthesis [Igarashi 2011]
Metals and ions in Escherichia coli: Mg2+ (essentially required, two metal ions are coordinated by highly conserved carboxylates and fulfill specific roles in catalyzing the reaction. Metal ion A activates the 3'-hydroxyl group of the primer for a nucleophilic in-line attack on the alpha-phosphate of the incoming NTP, while metal ion B promotes the leaving of the diphosphate group that is released during this reaction) [Vörtler 2010]; Mn2+ cannot substitute for Mg2+ [Vörtler 2010]; Mg2+ (essentially required, two metal ions are coordinated by highly conserved carboxylates and fulfill specific roles in catalyzing the reaction. Metal ion A activates the 3'-hydroxyl group of the primer for a nucleophilic in-line attack on the alpha-phosphate of the incoming NTP, while metal ion B promotes the leaving of the diphosphate group that is released during this reaction. The Mg2+ ions are also required for the diposphorolysis reaction, overview. With tRNA-A76 as the substrate in the reverse reacction, only Mg2+ is catalytically competent) [Igarashi 2011]; Mn2+ (while Mn2+ is incompetent for diphosphorolysis of tRNA-A76, it promotes a more rapid forward synthesis of tRNA-A76 than even the Mg2+ ion) [Igarashi 2011]; the nature of the divalent metal ions can influence the positioning of diphosphate in the active site. tRNAs ending in C75 and C74, in contrast to tRNA A76, are also active with other divalent metal ions tan Mg2+, albeit less efficient due to accumulation of unreacted tRNA substrate. Diphosphorolysis of tRNA-C75 proceeds the farthest with Mg2+, followed by Co2+, and by Mn2+ and Ni2+. Pyrophosphorolysis of tRNA-C74 also proceeds the farthest with Mg2+, but it is followed by Mn2+ and Co2+ and followed by Ni2+. While the preference of divalent metal ions varies among the three reactions, it also differs from that required for the forward A76 addition. While Ca2+ and Pb2+ fail to promote diphosphorolysis of all three tRNA substrates, they also fail to promote forward synthesis of tRNA-A76 for EcCCA [Igarashi 2011]; Zn2+ (it is inert for diphosphorolysis of tRNAA76, but it is active in the forward synthesis of this tRNA) [Igarashi 2011]
Activators (+) in Escherichia coli: protein Hfq (the multifunctional protein Hfq, originally discovered as a host factor for phage Qb, can stimulate the CCA-adding activity, Hfq facilitates the release of the reaction product, after CCA addition has taken place) [Mörl 2010]
Inhibitors (-) in Escherichia coli: 1,10-phenanthroline (inhibition of AMP incorporating activity only, the CMP incorporating activity is much less sensitive) [Schofield 1977]; 1,7-phenanthroline (slight inhibition) [Schofield 1977]; 2,2,2-Terpyridyl (inhibition of AMP incorporating activity only, the CMP incorporating activity is much less sensitive) [Schofield 1977]; 2,2-dipyridyl (at high concentrations, inhibition of AMP incorporating activity only, the CMP incorporating activity is much less sensitive) [Schofield 1977]; bathophenanthroline (inhibition of AMP incorporating activity only, the CMP incorporating activity is much less sensitive) [Schofield 1977]; no inhibition by EDTA [Schofield 1977]; Neocuproine (slight inhibition) [Schofield 1977]; ethylnitrosourea (both CTP addition to tRNA-C and ATP addition to tRNA-CC are dramatically inhibited by alkylation of the same tRNA phosphates in the acceptor stem and TPsiC stem-loop) [Shi 1998]
KM in Escherichia coli: kinetic parameters of diphosphorolysis from A76, C75, and C74, overview [Igarashi 2011]; 0.5 mM for diphosphate (pH not specified in the publication, 37°C, diphosphorolysis reaction with substrate tRNA-C75) [Igarashi 2011]; 0.6 mM for diphosphate (pH not specified in the publication, 37°C, diphosphorolysis reaction with substrate tRNA-C74) [Igarashi 2011]; 1 mM for diphosphate (pH not specified in the publication, 37°C, diphosphorolysis reaction with substrate tRNA-A76) [Igarashi 2011]
kcat in Escherichia coli: 1.4 s-1 for diphosphate (pH not specified in the publication, 37°C, diphosphorolysis reaction with substrate tRNA-A76) [Igarashi 2011]; 1.9 s-1 for diphosphate (pH not specified in the publication, 37°C, diphosphorolysis reaction with substrate tRNA-C75) [Igarashi 2011]; 3.1 s-1 for diphosphate (pH not specified in the publication, 37°C, diphosphorolysis reaction with substrate tRNA-C74) [Igarashi 2011]
kcat/KM in Escherichia coli: 1.4 mM-1 s-1 for diphosphate (pH not specified in the publication, 37°C, diphosphorolysis reaction with substrate tRNA-A76) [Igarashi 2011]; 3.8 mM-1 s-1 for diphosphate (pH not specified in the publication, 37°C, diphosphorolysis reaction with substrate tRNA-C75) [Igarashi 2011]; 5.2 mM-1 s-1 for diphosphate (pH not specified in the publication, 37°C, diphosphorolysis reaction with substrate tRNA-C74) [Igarashi 2011]
Specific activity in Escherichia coli: 67.1 µmol/min/mg (purified enzyme, pH not specified in the publication, 37°C, pooled column fraction) [Schofield 1977]; 280 µmol/min/mg (purified enzyme, pH not specified in the publication, 37°C, column peak fraction) [Schofield 1977]
Function in Escherichia coli: physiological function (in all mature tRNAs, the 3'-terminal CCA sequence is synthesized or repaired by the template-independent nucleotidyltransferase ATP(CTP):tRNA nucleotidyltransferase. The phosphohydrolase activities of the HD domain of the tRNA nucleotidyltransferase are involved in the repair of the 3'-CCA end of tRNA, modeling, overview) [Yakunin 2004]; evolution (CCA-adding enzymes are essential RNA polymerases that emerged twice in evolution leading to different structural characteristics and unusual mechanistic solutions for an error-free and sequence-specific CCA polymerization reaction. Evolution of class I and class II CCA-adding enzymes as well as poly(A) polymerases, overview) [Mörl 2010]; malfunction (the enzyme knockout phenotype is a dramatic growth impairment, indicating the repair function of the CCA-adding enzyme on defective tRNAs lacking CCA ends due to hydrolytic damage) [Mörl 2010]; structure-function relationship, overview [Mörl 2010]; physiological function (CCA-adding enzymes represent vital components of the cell's tRNA maturation and maintenance system. The CCA end, added to the tRNA by the CCA tRNA nucleotidyltransferase, is the site of aminoacylation, and aminoacyl tRNA synthetases fuse the individual amino acids to the ribose moiety of the terminal A residue. Second, the CCA terminus is required for the correct positioning of the aminoacyl-tRNA in the ribosome's A- and P-site in order to guarantee an efficient peptidyl transfer reaction. The CCA-adding enzyme represents an essential activity in the majority of organisms, but in Escherichia coli, on the other hand, where CCA ends are encoded, this enzyme is dispensable, and a corresponding gene knockout is not lethal, but the repair function of the CCA-adding enzyme on defective tRNAs lacking CCA ends due to hydrolytic damage is required) [Mörl 2010]; evolution (with a possible origin of ancient telomerase-like activity, the CCA-adding enzymes obviously emerged twice during evolution, leading to structurally different, but functionally identical enzymes. While the enzyme class 1 is exclusively found in archaea, class 2 tRNA-nucleotidyltransferases are present in eukaryotes and bacteria. In class 2 enzymes, only the head domain carries a beta sheet and forms the nucleotidyltransferase core, while neck, body and tail consist exclusively of alpha helices, giving the enzyme a hook- or seahorse-like overall structure. The chemical mechanism underlying the polymerization appears conserved in all polymerases across the three kingdoms of life) [Vörtler 2010]
Function in Escherichia coli: malfunction (CCA ends with misincorporated nucleotides are only rarely detected. Only under rather artificial in vitro conditions, e.g. in the presence of Mn2+ ions instead of Mg2+ or deviating NTP concentrations, incorporation of CCC as well as poly(C) tails can be observed) [Vörtler 2010]; in class 2 enzymes, only the head domain carries a beta-sheet and forms the nucleotidyltransferase core, while neck, body and tail consist exclusively of alpha helices, giving the enzyme a hook- or seahorse-like overall structure, structure-function relationship, overview [Vörtler 2010]; physiological function (tRNA-nucleotidyltransferases are RNA polymerases responsible for the synthesis of the nucleotide triplet CCA at the 3'-terminus of tRNAs. As this CCA end represents an essential functional element for aminoacylation and translation, the CCA-adding enzymes are of vital importance in all organisms. The enzyme fulfills both functions in maintenance/repair as well as de novo polymerization) [Vörtler 2010]; evolution (diphosphorolysis of class II enzymes establishes a fundamental difference from class I enzymes, and it is achieved only with the tRNA structure and with specific divalent metal ions) [Igarashi 2011]; the CCA enzymes are unusual RNA polymerases, which catalyze CCA addition to positions 74-76 at the tRNA 3' end without using a nucleic acid template, reaction mechanism of CCA addition and reverse phosphorolysis reaction, overview [Igarashi 2011]; physiological function (CCA enzymes catalyze stepwise CCA addition to the tRNA 3' end at positions 7476 as an obligatory sequence for tRNA activity in the cell. Only class II CCA enzymes catalyze pyrophosphorolysis, the reaction can initiate from all three CCA positions and proceed processively until the removal of nucleotide C74. Diphosphorolysis enables class II enzymes to efficiently remove an incorrect A75 nucleotide from the 3' end, at a rate much faster than the rate of A75 incorporation, suggesting the ability to perform a previously unexpected quality control mechanism for CCA synthesis) [Igarashi 2011]; metabolism (under exponential growth conditions, a significant fraction of tRNAs with damaged CCA-tails is found and this fraction decreases upon transition into stationary phase. tRNAs bearing guanine as a discriminator base are generally unaffected by CCA-tail damage. The knockout of the repairing CCA-adding enzyme significantly reduces tRNA integrity, and tRNACys integrity is reduced from 82% in wild-type to 40% in the knockout strain. Even slight reduction of CCA integrity in exponential phase tRNA results in reduced protein synthesis) [Czech 2020]
Variants in Escherichia coli: replacement of residues 100-117 in the human enzyme by the corresponding part of the Escherichia coli enzyme, positions 66-87, leading to the chimera HEH with human enzyme N-terminus, Escherichia coli flexible loop, human enzyme C-terminus. Replacement of the region in the Escherichia coli enzyme by either the human loop element, representing the reciprocal experiment, chimera EHE, or by the Bacillus stearothermophilus part, resulting in chimera EBE. Whereas the wild-type enzymes incorporate the complete CCA sequence, the chimeric enzymes EHE, HEH and EBE show a reduced activity and add only 2 C residues to the tRNA substrate. The chimeras EHE, HEH show a 45-to 145fold reduced kcat for A-incorporation. The corresponding KM values are consistent with the KM values of the loop donor enzymes [Hoffmeier 2010]; replacement of the highly conserved residues glutamic acid, aspartic acid and arginine o f the EDxxR motif aabolishes nucleotide specificity of the enzyme [Vörtler 2010]
Subunits in Escherichia coli: monomer (1 * 51500, SDS-PAGE) [Schofield 1977]; the enzyme comprises two domains: an N-terminal domain containing the nucleotidyltransferase activity and a C-terminal HD domain [Yakunin 2004]; in class 2 enzymes, only the head domain carries a beta-sheet and forms the nucleotidyltransferase core, while neck, body and tail consist exclusively of alpha helices, giving the enzyme a hook- or seahorse-like overall structure, structure-function relationship, overview [Vörtler 2010]
Molecular weight in Escherichia coli: 51500 Da (1 * 51500, SDS-PAGE) [Schofield 1977]; 53000 Da (gel filtration) [Schofield 1977]
Temperature optimum in Escherichia coli: 37 °C (assay at) [Schofield 1977, Yakunin 2004, Igarashi 2011]; 25 °C (assay at) [Shi 1998]
pI in Escherichia coli: 5.85 (both AMP- and CMP-incorporating activities, isoelectric focusing) [Schofield 1977]
Crystal structure in Escherichia coli: crystal structure analysis [Mörl 2010]
Cloning in Escherichia coli: recombinant expression of the isolated His-tagged HD domain in Escherichia coli strain BL21 (DE3) [Yakunin 2004]; expression in Escherichia coli [Hoffmeier 2010]; overexpression of C-terminally His-tagged enzyme in Escherichia coli [Igarashi 2011]
Purification in Escherichia coli: native enzyme 11800fold by ammonium sulfate fractionation, anion exchange and hydroxylapatite chromatography, and tRNA affinity chromatography [Schofield 1977]; recombinant His-tagged HD domain from Escherichia coli strain BL21 (DE3) by nickel affinity chromatography [Yakunin 2004]; recombinant C-terminally His-tagged enzyme from Escherichia coli [Igarashi 2011]
Application in Escherichia coli: analysis (development of a tRNA sequencing method that is specifically tailored to assess the 3'-termini of Escherichia coli tRNA) [Czech 2020]
Names used in Escherichia coli: adenylyl (cytidylyl)-tRNA nucleotidyltransferase [Schofield 1977]; ATP(CTP): tRNA adenylyl (cytidylyl)transferase [Schofield 1977]; tRNA nucleotidyltransferase [Schofield 1977, Shi 1998, Yakunin 2004]; ATP(CTP):tRNA nucleotidyltransferase [Shi 1998, Yakunin 2004]; class II CCA adding enzyme [Shi 1998]; the CCA-adding enzymes belong to the nucleotidyltransferase superfamily [Shi 1998]; tRNA-NT [Yakunin 2004]; CCA-adding enzyme [Mörl 2010, Vörtler 2010]; class 2 tRNA-nucleotidyltransferase [Vörtler 2010]; CCA enzyme [Igarashi 2011]; class II CCA [Igarashi 2011]; class II CCA enzyme [Igarashi 2011]

References:
[Schofield 1977] Schofield, P.; Williams, K.R. Purification and some properties of Escherichia coli tRNA nucleotidyltransferase (1977), J. Biol. Chem., 252, 5584-5588.
[Shi 1998] Shi, P.Y.; Maizels, N.; Weiner, A.M. CCA addition by tRNA nucleotidyltransferase: polymerization without translocation? (1998), EMBO J., 17, 3197-3206.
[Yakunin 2004] Yakunin, A.F.; Proudfoot, M.; Kuznetsova, E.; Savchenko, A.; Brown, G.; Arrowsmith, C.H.; Edwards, A.M. The HD domain of the E. coli tRNA nucleotidyltransferase has 2',3'-cyclic phosphodiesterase, 2'-nucleotidase, and phosphatase activities (2004), J. Biol. Chem., 279, 36819-36827.
[Cho 2005] Cho, H.D.; Verlinde, C.L.; Weiner, A.M. Archaeal CCA-adding enzymes: central role of a highly conserved beta-turn motif in RNA polymerization without translocation (2005), J. Biol. Chem., 280, 9555-9566.
[Hoffmeier 2010] Hoffmeier, A.; Betat, H.; Bluschke, A.; Gunther, R.; Junghanns, S.; Hofmann, H.J.; Morl, M. Unusual evolution of a catalytic core element in CCA-adding enzymes (2010), Nucleic Acids Res., 38, 4436-4447.
[Li 2000] Li, F.; Wang, J.; Steitz, T.A. Sulfolobus shibatae CCA-adding enzyme forms a tetramer upon binding two tRNA molecules: A scrunching-shuttling model of CCA specificity (2000), J. Mol. Biol., 304, 483-492.
[Yue 1996] Yue, D.; Maizels, N.; Weiner, A.M. CCA-adding enzymes and poly(A) polymerases are all members of the same nucleotidyltransferase superfamily: characterization of the CCA-adding enzyme from the archaeal hyperthermophile Sulfolobus shibatae (1996), RNA, 2, 895-908.
[Mörl 2010] Mörl, M.; Betat, H.; Rammelt, C. TRNA nucleotidyltransferases: ancient catalysts with an unusual mechanism of polymerization (2010), Cell. Mol. Life Sci., 67, 1447-1463.
[Vörtler 2010] Vörtler, S.; Mörl, M. tRNA-nucleotidyltransferases: Highly unusual RNA polymerases with vital functions (2010), FEBS Lett., 584, 297-302.
[Igarashi 2011] Igarashi, T.; Liu, C.; Morinaga, H.; Kim, S.; Hou, Y. Pyrophosphorolysis of CCA addition: implication for fidelity (2011), J. Mol. Biol., 414, 28-43.
[Seth 2002] Seth, M.; Thurlow, D.L.; Hou, Y.M. Poly(C) synthesis by class I and class II CCA-adding enzymes (2002), Biochemistry, 41, 4521-4532.
[Yue 1998] Yue, D.; Weiner, A.M.; Maizels, N. The CCA-adding enzyme has a single active site (1998), J. Biol. Chem., 273, 29693-29700.
[Czech 2020] Czech, A. Deep sequencing of tRNAs 3-termini sheds light on CCA-tail integrity and maturation (2020), RNA, 26, 199-208 .